Reaction: 8 diphosphate (MNXM11) + all-trans-undecaprenyl diphosphate (MNXM1364681) = (2E,6E)-farnesyl diphosphate (MNXM1363833) + 8 isopentenyl diphosphate (MNXM83)
Mass and charge balanced.
Compounds:
- diphosphate (MNXM11; chebi:33019), HO7P2, charge -3, SMILES [H]OP(=O)([O-])OP(=O)([O-])[O-]
- all-trans-undecaprenyl diphosphate (MNXM1364681; chebi:57995), C55H89O7P2, charge -3, SMILES CC(C)=CCC/C(C)=C/CC/C(C)=C/CC/C(C)=C/CC/C(C)=C/CC/C(C)=C/CC/C(C)=C/CC/C(C)=C/CC/C(C)=C/CC/C(C)=C/CC/C(C)=C/COP(=O)([O-])OP(=O)([O-])[O-]
- (2E,6E)-farnesyl diphosphate (MNXM1363833; chebi:175763), C15H25O7P2, charge -3, SMILES CC(C)=CCC/C(C)=C/CC/C(C)=C/COP(=O)([O-])OP(=O)([O-])[O-]
- isopentenyl diphosphate (MNXM83; chebi:128769), C5H9O7P2, charge -3, SMILES C=C(C)CCOP(=O)([O-])OP(=O)([O-])[O-]

The same reaction in each source database:
- MetaCyc: (2E,6E)-farnesyl diphosphate + 8 3-methylbut-3-en-1-yl diphosphate => all-trans-undecaprenyl diphosphate + 8 diphosphate
- ModelSEED: 8 Isopentenyldiphosphate + Farnesyldiphosphate = 8 PPi + 8 H+ + all-trans-undecaprenyl diphosphate
- VMH: 8 Isopentenyl diphosphate + Farnesyl diphosphate => 8 Diphosphate + Undecaprenyl diphosphate

Names: Trans-decaprenyltranstransferase; RXN-9138.c
EC numbers: 2.5.1.-; 2.5.1.M1
Source identifiers: MetaCyc RXN-9138, ModelSEED rxn25383, VMH UDCPDPS
MetaNetX MNXR198829
